2,3-Bis-O-(geranylfarnesyl)-sn-glycerol 1-phosphate
KEGG compound C22514

Reactions
all-trans-Pentaprenyl diphosphate + sn-3-O-(Farnesylgeranyl)glycerol 1-phosphate <=> 2,3-Bis-O-(geranylfarnesyl)-sn-glycerol 1-phosphate + Diphosphate (R13007, EC 2.5.1.156)
